Organism: Homo sapiens
Source: OmniPath curated transcription factor targets

Targets, with the resources that list them (1):
- IL3 (interleukin 3): CollecTRI, TRRUST; PMID 15735013

Transcription factor: RUNX1T1 (RUNX1 partner transcriptional co-repressor 1)
